MNXR169477: reaction in the MetaNetX namespace

Reaction: reduced [NADPH--hemoprotein reductase] + N-[(5Z,8Z,11Z,14Z)-eicosatetraenoyl]-serotonin + O2 = oxidized [NADPH--hemoprotein reductase] + 2-oxo-N-[(5Z,8Z,11Z,14Z)-eicosatetraenoyl]-serotonin + H2O
Not balanced or not checked.
Compounds:
- reduced [NADPH--hemoprotein reductase] (MNXM1090405; rheaG:11964)
- N-[(5Z,8Z,11Z,14Z)-eicosatetraenoyl]-serotonin (MNXM42490; chebi:132255), C30H42N2O2, charge 0, SMILES CCCCC/C=C\C/C=C\C/C=C\C/C=C\CCCC(=O)NCCC1=CNC2=C1C=C(O)C=C2
- O2 (MNXM735438; chebi:15379), O2, charge 0, SMILES O=O
- oxidized [NADPH--hemoprotein reductase] (MNXM1090406; rheaG:11965)
- 2-oxo-N-[(5Z,8Z,11Z,14Z)-eicosatetraenoyl]-serotonin (MNXM163155; chebi:132256), C30H42N2O3, charge 0, SMILES CCCCC/C=C\C/C=C\C/C=C\C/C=C\CCCC(=O)NCCC1C(=O)NC2=C1C=C(O)C=C2
- H2O (WATER; mnx:WATER), H2O, charge 0, SMILES [H]O[H]

The same reaction in each source database:
- Rhea 50296: N-[(5Z,8Z,11Z,14Z)-eicosatetraenoyl]-serotonin + reduced [NADPH--hemoprotein reductase] + O2 = 2-oxo-N-[(5Z,8Z,11Z,14Z)-eicosatetraenoyl]-serotonin + oxidized [NADPH--hemoprotein reductase] + H2O + H(+)
